A pathway in Bos taurus.

How the pathway is wired:
- Long Chain Fatty Acid -> Long chain Acyl-CoA (catalysed by (ACSL4, ACSL1, ACSF2, ACSL3))
- Long chain Acyl-CoA -> Long chain acyl-carnitine (catalysed by CPT1A)
- Long chain acyl-carnitine -> Long chain acyl-carnitine (catalysed by SLC25A20; dashed line)
- Long chain acyl-carnitine -> Long chain Acyl-CoA (catalysed by CPT2)
- Long chain Acyl-CoA -> 2,4 Dienoyl-CoA (catalysed by (ACADS, ACADL, ACADM, ACADVL))
- Long chain Acyl-CoA -> trans-D2-Enoyl-CoA (catalysed by (ACADS, ACADL, ACADM, ACADVL))
- 2,4 Dienoyl-CoA -> cis-D3-Enoyl-CoA (catalysed by PECR)
- cis-D3-Enoyl-CoA -> trans-D2-Enoyl-CoA (catalysed by ECI1)
- trans-D2-Enoyl-CoA -> 3-L-Hydroxyacyl-CoA (catalysed by EHHADH)
- 3-L-Hydroxyacyl-CoA -> 3-Ketoacyl-CoA (catalysed by (HADHA, HADH))
- 3-Ketoacyl-CoA -> Acyl-CoA (n-2) + Acetyl-CoA (catalysed by SCP2)
- Acyl-CoA (n-2) -> Long chain Acyl-CoA

Members (17): ACSL4, SCP2, CPT2, EHHADH, ACSL1, ECI1, ACADS, HADHA, CPT1A, ACSF2, ACSL3, ACADL, ACADM, ACADVL, HADH, SLC25A20, PECR

Compounds: Long chain Acyl-CoA, 3-Ketoacyl-CoA, cis-D3-Enoyl-CoA, Long chain acyl-carnitine, Acetyl-CoA, 3-L-Hydroxyacyl-CoA, Long Chain Fatty Acid, trans-D2-Enoyl-CoA, Acyl-CoA (n-2), 2,4 Dienoyl-CoA

Pathway name: Mitochondrial long chain fatty acid beta-oxidation
Bos taurus pathway, WikiPathways WP989
This pathway was inferred from Homo sapiens pathway WP368 with a 100.0% conversion rate.
Classified as: fatty acid beta degradation pathway

Pathway describing the mitochondrial long chain fatty acid beta-oxidation.

Diagram labels: cytosol; mitochondrial matrix; Acyl-CoA dehydrogenases:; unsaturated; saturated
Notes on components:
- HADHA: similiar to: ECHA RAT